Signed pathway graph from BioCarta. Organism: Homo sapiens.

- BTG1 activates or gives rise to (+) HRMT1L2; CAF1
- TP53 activates transcription of (+) BTG2
- BTG2 activates or gives rise to (+) CCND1; CAF1; HOXB9; HRMT1L2
- CAF1 promotes (+) G1/S transition of mitotic cell cycle (process)
- CCND1 activates or gives rise to (+) RB1
- RB1 promotes (+) G1/S transition of mitotic cell cycle (process)

Genes (7): BTG1, BTG2, CCND1, HOXB9, PRMT1, RB1, TP53

Pathway: btg family proteins and cell cycle regulation